Relations of Homo sapiens OR2M4 in Comparative Toxicogenomics Database, through Pathway Commons
Pathway Commons computed the links between genes from records about chemicals. Many just mean that two genes share a chemical or a treatment in the cited papers.

OR2M4 is affected by CGP 52608 [PMID 28238834]; benzo[a]pyrene [PMID 27901495]; crocidolite asbestos [PMID 17331233].
OR2M4 is in a complex with RORA.